A KEGG ortholog group

## Functional classification
KEGG Orthology (KO) > Not Included in Pathway or Brite > Unclassified: signaling and cellular processes > Signaling proteins

This ortholog is membrane protein.
KEGG ortholog K07186
Symbol: smp

## Genes in model organisms
Escherichia coli K-12 MG1655: ytjB
Pseudomonas aeruginosa PAO1: PA4961

## Cross-references
COG: COG3726

## References
Cox AJ et al. Cloning and characterisation of the Pasteurella multocida ahpA gene responsible for a haemolytic phenotype in Escherichia coli. Vet Microbiol 72:135-52 (2000) PMID:10699510
